Pathway: S-adenosylmethioninamine biosynthesis
Organism: Sulfolobus acidocaldarius (strain ATCC 33909 / DSM 639 / JCM 8929 / NBRC 15157 / NCIMB 11770)

Class: Amine and polyamine biosynthesis

Sub-pathway: S-adenosylmethioninamine from S-adenosyl-L-methionine
Step 1 of 1: S-adenosylmethionine decarboxylase proenzyme, gene speH (Saci_1568), UniProt Q4J8J9, EC 4.1.1.50
  S-adenosyl-L-methionine + H(+) = S-adenosyl 3-(methylsulfanyl)propylamine + CO2 [RHEA:15981]
  Cofactors: pyruvate
  Evidence for the pathway: by sequence model
